Circadian clock system
Source: PANTHER, through Pathway Commons. Organism: Homo sapiens.
Genes (9): BMAL1, CLOCK, CRY1, CRY2, CSNK1D, CSNK1E, PER1, PER2, PER3
Pathway Commons derived these pairs by rule from the database's reactions. Any PMIDs belong to those reactions, and may not test the pair.

Binary relations derived from the pathway's reactions:
Each of CRY1, CRY2, CSNK1D, CSNK1E, PER1, PER2, PER3 changes the state of BMAL1, CLOCK.
Found in complexes with one another: CRY1, CSNK1D, PER1 [PMID 14681455, 23887727].
Found in complexes with one another: CRY1, CSNK1E, PER2 [PMID 14681455, 23887727].
Found in complexes with one another: CRY1, CSNK1D, PER3 [PMID 14681455, 23887727].
Found in complexes with one another: CRY2, CSNK1D, PER1 [PMID 14681455, 23887727].
Found in complexes with one another: CRY2, CSNK1E, PER2 [PMID 14681455, 23887727].
Found in complexes with one another: CRY2, CSNK1E, PER3 [PMID 14681455, 23887727].
Found in complexes with one another: CSNK1D, PER2.
Found in complexes with one another: CSNK1E, PER1.
Found in complexes with one another: BMAL1, CLOCK [PMID 9576906, 14681455, 23887727, 28388406].